Organism: Homo sapiens
EC: 1.6.5.3; 1.6.99.3

Function
Core subunit of the mitochondrial membrane respiratory chain NADH dehydrogenase (Complex I) that is believed to belong to the minimal assembly required for catalysis. Complex I functions in the transfer of electrons from NADH to the respiratory chain. The immediate electron acceptor for the enzyme is believed to be ubiquinone (By similarity).

Reactions catalysed
Doxorubicin + NADH => Doxorubicin-semiquinone + NAD

Enzyme or complex: NADH dehydrogenase [ubiquinone] iron-sulfur protein 7, mitochondrial (NDUFS7, UniProt O75251)